MNXR170321: reaction in the MetaNetX namespace

Reaction: octanoyl-CoA + 2-oxoglutarate + O2 = CO2 + succinate + 2-hydroxyoctanoyl-CoA
Mass and charge balanced.
Compounds:
- octanoyl-CoA (MNXM1093479; chebi:57386), C29H46N7O17P3S, charge -4, SMILES CCCCCCCC(=O)SCCNC(=O)CCNC(=O)[C@H](O)C(C)(C)COP(=O)([O-])OP(=O)([O-])OC[C@H]1O[C@@H](N2C=NC3=C2N=CN=C3N)[C@H](O)[C@@H]1OP(=O)([O-])[O-]
- 2-oxoglutarate (MNXM1368744; chebi:16810), C5H4O5, charge -2, SMILES O=C([O-])CCC(=O)C(=O)[O-]
- O2 (MNXM735438; chebi:15379), O2, charge 0, SMILES O=O
- CO2 (MNXM13; chebi:16526), CO2, charge 0, SMILES O=C=O
- succinate (MNXM25; chebi:30031), C4H4O4, charge -2, SMILES O=C([O-])CCC(=O)[O-]
- 2-hydroxyoctanoyl-CoA (MNXM745474; chebi:138290), C29H46N7O18P3S, charge -4, SMILES CCCCCCC(O)C(=O)SCCNC(=O)CCNC(=O)[C@H](O)C(C)(C)COP(=O)([O-])OP(=O)([O-])OC[C@H]1O[C@@H](N2C=NC3=C2N=CN=C3N)[C@H](O)[C@@H]1OP(=O)([O-])[O-]

The same reaction in each source database:
- Rhea 54600: octanoyl-CoA + 2-oxoglutarate + O2 = 2-hydroxyoctanoyl-CoA + succinate + CO2
